Targets of SPT10 (part 3 of 3)
Saccharomyces cerevisiae S288C, Saccharomyces Genome Database

Regulator gene: YJL127C, Spt10p

- RPP0 (YLR340W), 60S ribosomal protein uL10 RPP0: microarray RNA expression level
- GAS2 (YLR343W), 1,3-beta-glucanosyltransferase: microarray RNA expression level
- RPL26A (YLR344W), 60S ribosomal protein uL24 RPL26A: microarray RNA expression level
- ILV5 (YLR355C), ketol-acid reductoisomerase: microarray RNA expression level
- ADE13 (YLR359W), adenylosuccinase ADE13: microarray RNA expression level
- YLR365W, uncharacterized protein: microarray RNA expression level
- YLR366W: microarray RNA expression level
- RPS22B (YLR367W), 40S ribosomal protein uS8 RPS22B: microarray RNA expression level
- YLR374C: microarray RNA expression level
- FBP1 (YLR377C), fructose 1,6-bisphosphate 1-phosphatase: microarray RNA expression level
- YLR379W: microarray RNA expression level
- RPS29A (YLR388W), 40S ribosomal protein uS14 RPS29A: microarray RNA expression level
- DUS4 (YLR405W), tRNA dihydrouridine synthase: microarray RNA expression level
- YLR410W-A, gag protein: microarray RNA expression level
- YLR410W-B, gag-pol fusion protein: microarray RNA expression level
- CTR3 (YLR411W), high-affinity Cu transporter CTR3: microarray RNA expression level
- INA1 (YLR413W), Ina1p: microarray RNA expression level
- SPP382 (YLR424W), mRNA splicing protein SPP382: microarray RNA expression level
- YLR428C: microarray RNA expression level
- CAR2 (YLR438W), ornithine-oxo-acid transaminase: microarray RNA expression level
- RPS1A (YLR441C), 40S ribosomal protein eS1 RPS1A: microarray RNA expression level
- GMC2 (YLR445W), Gmc2p: microarray RNA expression level
- RPL6B (YLR448W), 60S ribosomal protein eL6 RPL6B: microarray RNA expression level
- YLR458W: microarray RNA expression level
- YLR460C, uncharacterized protein: microarray RNA expression level
- PAU4 (YLR461W), seripauperin PAU4: microarray RNA expression level
- YLR463C: microarray RNA expression level
- YPT7 (YML001W), Rab family GTPase YPT7: microarray RNA expression level
- APT1 (YML022W), adenine phosphoribosyltransferase APT1: microarray RNA expression level
- RPS17A (YML024W), 40S ribosomal protein eS17 RPS17A: microarray RNA expression level
- RPS18B (YML026C), 40S ribosomal protein uS13 RPS18B: microarray RNA expression level
- YML039W, gag-pol fusion protein: microarray RNA expression level
- YML040W, gag protein: microarray RNA expression level
- CAT2 (YML042W), carnitine O-acetyltransferase CAT2: microarray RNA expression level
- RRN11 (YML043C), Rrn11p: microarray RNA expression level
- YML045W, gag-pol fusion protein: microarray RNA expression level
- YML045W-A, gag protein: microarray RNA expression level
- YML047W-A: microarray RNA expression level
- IMD4 (YML056C), IMP dehydrogenase IMD4: microarray RNA expression level
- YML057C-A: microarray RNA expression level
- HUG1 (YML058W-A), Hug1p: microarray RNA expression level
- PIF1 (YML061C), DNA helicase PIF1: microarray RNA expression level
- RPS1B (YML063W), 40S ribosomal protein eS1 RPS1B: microarray RNA expression level
- RPL6A (YML073C), 60S ribosomal protein eL6 RPL6A: microarray RNA expression level
- YML083C, uncharacterized protein: microarray RNA expression level
- YML084W: microarray RNA expression level
- YML090W: microarray RNA expression level
- ZDS2 (YML109W), Zds2p: microarray RNA expression level
- PHO84 (YML123C), phosphate transporter PHO84: microarray RNA expression level
- MSC1 (YML128C), double-strand break repair enhancer MSC1: microarray RNA expression level
- PLB2 (YMR006C), lysophospholipase: microarray RNA expression level
- SPO20 (YMR017W), Spo20p: microarray RNA expression level
- CCS1 (YMR038C), copper chaperone CCS1: microarray RNA expression level
- YMR045C, gag-pol fusion protein: microarray RNA expression level
- YMR046C, gag protein: microarray RNA expression level
- YMR046W-A: microarray RNA expression level
- YMR050C, gag-pol fusion protein: microarray RNA expression level
- YMR051C, gag protein: microarray RNA expression level
- YMR057C: microarray RNA expression level
- SOV1 (YMR066W), Sov1p: microarray RNA expression level
- MOT3 (YMR070W), Mot3p: microarray RNA expression level
- YMR082C, uncharacterized protein: microarray RNA expression level
- YMR085W, uncharacterized protein: microarray RNA expression level
- YMR090W, uncharacterized protein: microarray RNA expression level
- CTF13 (YMR094W), Ctf13p: microarray RNA expression level
- SNO1 (YMR095C), putative pyridoxal 5'-phosphate synthase: microarray RNA expression level
- SNZ1 (YMR096W), pyridoxine biosynthesis protein SNZ1: microarray RNA expression level
- MTG1 (YMR097C), putative GTPase MTG1: microarray RNA expression level
- SPG4 (YMR107W), Spg4p: microarray RNA expression level
- ILV2 (YMR108W), acetolactate synthase catalytic subunit: microarray RNA expression level
- SPC24 (YMR117C), kinetochore-associated Ndc80 complex subunit SPC24: microarray RNA expression level
- SHH3 (YMR118C), protein SHH3: microarray RNA expression level
- ADE17 (YMR120C), bifunctional phosphoribosylaminoimidazolecarboxamide formyltransferase/IMP cyclohydrolase ADE17: microarray RNA expression level
- RPL15B (YMR121C), 60S ribosomal protein eL15 RPL15B: microarray RNA expression level
- YMR135W-A: microarray RNA expression level
- PSO2 (YMR137C), DNA cross-link repair protein PSO2: microarray RNA expression level
- RPL13B (YMR142C), 60S ribosomal protein eL13 RPL13B: microarray RNA expression level
- YMR158W-B: microarray RNA expression level
- MLH1 (YMR167W), mismatch repair ATPase MLH1: microarray RNA expression level
- ALD2 (YMR170C), aldehyde dehydrogenase (NAD(+)) ALD2: microarray RNA expression level
- YMR172C-A: microarray RNA expression level
- HSC82 (YMR186W), Hsp90 family chaperone HSC82: microarray RNA expression level
- YMR187C, uncharacterized protein: microarray RNA expression level
- GCV2 (YMR189W), glycine decarboxylase subunit P: microarray RNA expression level
- SGS1 (YMR190C), ATP-dependent DNA helicase SGS1: microarray RNA expression level
- SPG5 (YMR191W), Spg5p: microarray RNA expression level
- RPL36A (YMR194W), 60S ribosomal protein eL36 RPL36A: microarray RNA expression level
- CEF1 (YMR213W), Cef1p: microarray RNA expression level
- GUA1 (YMR217W), GMP synthase (glutamine-hydrolyzing): microarray RNA expression level
- RPS10B (YMR230W), 40S ribosomal protein eS10 RPS10B: microarray RNA expression level
- TRI1 (YMR233W), Tri1p: microarray RNA expression level
- RPL20A (YMR242C), 60S ribosomal protein eL20 RPL20A: microarray RNA expression level
- ADG3 (YMR244W), SUN family beta-glucan-binding protein ADG3: microarray RNA expression level
- GAD1 (YMR250W), glutamate decarboxylase GAD1: microarray RNA expression level
- TMA23 (YMR269W), Tma23p: microarray RNA expression level
- BUL1 (YMR275C), ubiquitin-ubiquitin ligase BUL1: microarray RNA expression level
- DSK2 (YMR276W), ubiquitin domain-containing protein DSK2: microarray RNA expression level
- PRM15 (YMR278W), phosphoribomutase PRM15: microarray RNA expression level
- DSS1 (YMR287C), exoribonuclease II: microarray RNA expression level
- HSH155 (YMR288W), U2 snRNP complex subunit HSH155: microarray RNA expression level
- GOT1 (YMR292W), Got1p: microarray RNA expression level
- DYN3 (YMR299C), dynein light intermediate chain: microarray RNA expression level
- ADE4 (YMR300C), amidophosphoribosyltransferase: microarray RNA expression level
- ADH2 (YMR303C), alcohol dehydrogenase ADH2: microarray RNA expression level
- YMR306C-A: microarray RNA expression level
- FKS3 (YMR306W), putative 1,3-beta-D-glucan synthase: microarray RNA expression level
- NIP1 (YMR309C), translation initiation factor eIF3 core subunit c: microarray RNA expression level
- DIA1 (YMR316W), Dia1p: microarray RNA expression level
- YMR317W, uncharacterized protein: microarray RNA expression level
- SNO4 (YMR322C), glutathione-independent methylglyoxalase family protein: microarray RNA expression level
- ERR3 (YMR323W), phosphopyruvate hydratase ERR3: microarray RNA expression level
- PAU19 (YMR325W), seripauperin PAU19: microarray RNA expression level
- YMR326C: microarray RNA expression level
- RLP7 (YNL002C), Rlp7p: microarray RNA expression level
- ASI3 (YNL008C), putative ubiquitin-protein ligase ASI3: microarray RNA expression level
- SPO1 (YNL012W), putative carboxylic ester hydrolase: microarray RNA expression level
- YNL013C: microarray RNA expression level
- HEF3 (YNL014W), translation elongation factor EF-3: microarray RNA expression level
- YNL017C: microarray RNA expression level
- FAP1 (YNL023C), Fap1p: microarray RNA expression level
- YNL028W: microarray RNA expression level
- HHF2 (YNL030W), histone H4: microarray RNA expression level
- HHT2 (YNL031C), histone H3: microarray RNA expression level
- YNL033W, uncharacterized protein: microarray RNA expression level
- YNL034W, uncharacterized protein: microarray RNA expression level
- NCE103 (YNL036W), carbonate dehydratase NCE103: microarray RNA expression level
- YNL043C: microarray RNA expression level
- YIP3 (YNL044W), Yip3p: microarray RNA expression level
- YNL054W-A, gag protein: microarray RNA expression level
- YNL054W-B, gag-pol fusion protein: microarray RNA expression level
- GCD10 (YNL062C), tRNA 1-methyladenosine methyltransferase subunit GCD10: microarray RNA expression level
- SUN4 (YNL066W), putative glucosidase SUN4: microarray RNA expression level
- RPL9B (YNL067W), 60S ribosomal protein uL6 RPL9B: microarray RNA expression level
- RPL16B (YNL069C), 60S ribosomal protein uL13 RPL16B: microarray RNA expression level
- APJ1 (YNL077W), Apj1p: microarray RNA expression level
- RPS7B (YNL096C), 40S ribosomal protein eS7 RPS7B: microarray RNA expression level
- POL1 (YNL102W), DNA-directed DNA polymerase alpha catalytic subunit POL1: microarray RNA expression level
- YNL109W: microarray RNA expression level
- MLS1 (YNL117W), malate synthase MLS1: microarray RNA expression level
- NAF1 (YNL124W), RNA-binding snoRNP assembly protein: microarray RNA expression level
- MEP2 (YNL142W), ammonium permease MEP2: microarray RNA expression level
- YNL146W, uncharacterized protein: microarray RNA expression level
- YGP1 (YNL160W), Ygp1p: microarray RNA expression level
- RPL42A (YNL162W), 60S ribosomal protein eL42 RPL42A: microarray RNA expression level
- YNL165W, uncharacterized protein: microarray RNA expression level
- BNI5 (YNL166C), Bni5p: microarray RNA expression level
- APC1 (YNL172W), anaphase promoting complex subunit 1: microarray RNA expression level
- YNL174W: microarray RNA expression level
- RPS3 (YNL178W), 40S ribosomal protein uS3 RPS3: microarray RNA expression level
- SLZ1 (YNL196C), Slz1p: microarray RNA expression level
- PSY2 (YNL201C), Psy2p: microarray RNA expression level
- SPS19 (YNL202W), 2,4-dienoyl-CoA reductase (NADPH): microarray RNA expression level
- YNL203C: microarray RNA expression level
- MER1 (YNL210W), Mer1p: microarray RNA expression level
- PPN2 (YNL217W), putative serine/threonine-protein phosphatase: microarray RNA expression level
- ADE12 (YNL220W), adenylosuccinate synthase: microarray RNA expression level
- YNL228W: microarray RNA expression level
- BNI4 (YNL233W), Bni4p: microarray RNA expression level
- YTP1 (YNL237W), Ytp1p: microarray RNA expression level
- ATG2 (YNL242W), Atg2p: microarray RNA expression level
- SUI1 (YNL244C), translation initiation factor eIF1: microarray RNA expression level
- RPA49 (YNL248C), DNA-directed RNA polymerase I subunit RPA49: microarray RNA expression level
- GIS2 (YNL255C), mRNA-binding translational activator GIS2: microarray RNA expression level
- ORC5 (YNL261W), origin recognition complex subunit 5: microarray RNA expression level
- BSC4 (YNL269W), Bsc4p: microarray RNA expression level
- ALP1 (YNL270C), arginine permease ALP1: microarray RNA expression level
- YNL284C-A, gag protein: microarray RNA expression level
- TOS6 (YNL300W), Tos6p: microarray RNA expression level
- RPL18B (YNL301C), 60S ribosomal protein eL18 RPL18B: microarray RNA expression level
- RPS19B (YNL302C), 40S ribosomal protein eS19 RPS19B: microarray RNA expression level
- YNL319W: microarray RNA expression level
- YNL324W: microarray RNA expression level
- AAD14 (YNL331C), putative aryl-alcohol dehydrogenase: microarray RNA expression level
- THI12 (YNL332W), 4-amino-5-hydroxymethyl-2-methylpyrimidine phosphate synthase: microarray RNA expression level
- SNZ2 (YNL333W), pyridoxine biosynthesis protein SNZ2: microarray RNA expression level
- SNO2 (YNL334C), putative pyridoxal 5'-phosphate synthase: microarray RNA expression level
- DDI3 (YNL335W), cyanamide hydratase: microarray RNA expression level
- ATO2 (YNR002C), putative ammonium permease ATO2: microarray RNA expression level
- YNR005C: microarray RNA expression level
- ABZ1 (YNR033W), 4-amino-4-deoxychorismate synthase: microarray RNA expression level
- AGA1 (YNR044W), Aga1p: microarray RNA expression level
- TRM112 (YNR046W), RNA methylation protein TRM112: microarray RNA expression level
- BRE5 (YNR051C), Bre5p: microarray RNA expression level
- BIO3 (YNR058W), adenosylmethionine-8-amino-7-oxononanoate transaminase: microarray RNA expression level
- PUL3 (YNR062C), Pul3p: microarray RNA expression level
- PUL4 (YNR063W), Pul4p: microarray RNA expression level
- YNR064C, epoxide hydrolase: microarray RNA expression level
- YNR065C, uncharacterized protein: microarray RNA expression level
- PDR18 (YNR070W), ATP-binding cassette multidrug transporter PDR18: microarray RNA expression level
- YNR071C, aldose 1-epimerase superfamily protein: microarray RNA expression level
- MAN2 (YNR073C), putative mannitol dehydrogenase: microarray RNA expression level
- COS10 (YNR075W), Cos10p: microarray RNA expression level
- PAU6 (YNR076W), seripauperin PAU6: microarray RNA expression level
- YNR077C, uncharacterized protein: microarray RNA expression level
- HTZ1 (YOL012C), histone H2AZ: microarray RNA expression level
- YOL013W-A: microarray RNA expression level
- YOL014W, uncharacterized protein: microarray RNA expression level
- CMK2 (YOL016C), calmodulin-dependent protein kinase CMK2: microarray RNA expression level
- MSE1 (YOL033W), glutamate--tRNA ligase MSE1: microarray RNA expression level
- YOL036W, uncharacterized protein: microarray RNA expression level
- RPP2A (YOL039W), ribosomal protein P2 RPP2A: microarray RNA expression level
- RPS15 (YOL040C), 40S ribosomal protein uS19 RPS15: microarray RNA expression level
- YOL050C: microarray RNA expression level
- DDR2 (YOL052C-A), Ddr2p: microarray RNA expression level
- GPD2 (YOL059W), glycerol-3-phosphate dehydrogenase (NAD(+)) GPD2: microarray RNA expression level
- SDH5 (YOL071W), succinate dehydrogenase assembly factor SDH5: microarray RNA expression level
- DSC2 (YOL073C), Dsc2p: microarray RNA expression level
- YOL085C, uncharacterized protein: microarray RNA expression level
- WRS1 (YOL097C), tryptophan--tRNA ligase WRS1: microarray RNA expression level
- IZH4 (YOL101C), Izh4p: microarray RNA expression level
- YOL103W-A, gag protein: microarray RNA expression level
- YOL103W-B, gag-pol fusion protein: microarray RNA expression level
- NDJ1 (YOL104C), Ndj1p: microarray RNA expression level
- ZEO1 (YOL109W), Zeo1p: microarray RNA expression level
- MCH4 (YOL119C), Mch4p: microarray RNA expression level
- RPL18A (YOL120C), 60S ribosomal protein eL18 RPL18A: microarray RNA expression level
- RPS19A (YOL121C), 40S ribosomal protein eS19 RPS19A: microarray RNA expression level
- MDH2 (YOL126C), malate dehydrogenase MDH2: microarray RNA expression level
- RPL25 (YOL127W), 60S ribosomal protein uL23 RPL25: microarray RNA expression level
- YOL131W, uncharacterized protein: microarray RNA expression level
- RTC1 (YOL138C), Rtc1p: microarray RNA expression level
- CDC33 (YOL139C), translation initiation factor eIF4E: microarray RNA expression level
- PPM2 (YOL141W), tRNA methyltransferase PPM2: microarray RNA expression level
- RIB4 (YOL143C), lumazine synthase RIB4: microarray RNA expression level
- GRE2 (YOL151W), methylglyoxal reductase (NADPH-dependent) GRE2: microarray RNA expression level
- ZPS1 (YOL154W), Zps1p: microarray RNA expression level
- HPF1 (YOL155C), mannoprotein: microarray RNA expression level
- HXT11 (YOL156W), hexose transporter HXT11: microarray RNA expression level
- YOL160W, uncharacterized protein: microarray RNA expression level
- YOL162W, uncharacterized protein: microarray RNA expression level
- YOL163W, uncharacterized protein: microarray RNA expression level
- BDS1 (YOL164W), sulfuric ester hydrolase: microarray RNA expression level
- AAD15 (YOL165C), putative aryl-alcohol dehydrogenase: microarray RNA expression level
- YOL166C: microarray RNA expression level
- YOR008C-A, uncharacterized protein: microarray RNA expression level
- TIR4 (YOR009W), Tir4p: microarray RNA expression level
- AUS1 (YOR011W), ATP-binding cassette sterol transporter AUS1: microarray RNA expression level
- IRC11 (YOR013W), Dubious open reading frame; unlikely to encode a functional protein, based on available experimental and comparative sequence data; partially overlaps the uncharacterized gene YOR012C; null mutant displays increased levels of spontaneous Rad52 foci: microarray RNA expression level
- YOR024W: microarray RNA expression level
- CIN5 (YOR028C), Cin5p: microarray RNA expression level
- YOR029W, uncharacterized protein: microarray RNA expression level
- DFG16 (YOR030W), Dfg16p: microarray RNA expression level
- CRS5 (YOR031W), pseudo: microarray RNA expression level
- TOM6 (YOR045W), Tom6p: microarray RNA expression level
- ASE1 (YOR058C), Ase1p: microarray RNA expression level
- CKA2 (YOR061W), casein kinase 2 catalytic subunit CKA2: microarray RNA expression level
- RPL3 (YOR063W), 60S ribosomal protein uL3 RPL3: microarray RNA expression level
- YOR072W, uncharacterized protein: microarray RNA expression level
- RTS2 (YOR077W), Rts2p: microarray RNA expression level
- RKI1 (YOR095C), ribose-5-phosphate isomerase RKI1: microarray RNA expression level
- CRC1 (YOR100C), carnitine:acyl carnitine antiporter: microarray RNA expression level
- TFC7 (YOR110W), transcription factor TFIIIC subunit TFC7: microarray RNA expression level
- DPI34 (YOR114W), mitochondrial HMG-box protein CIM1: microarray RNA expression level
- LEO1 (YOR123C), Paf1-complex subunit LEO1: microarray RNA expression level
- IAH1 (YOR126C), isoamyl acetate-hydrolyzing esterase: microarray RNA expression level
- RGA1 (YOR127W), GTPase-activating protein RGA1: microarray RNA expression level
- IRC14 (YOR135C), Dubious open reading frame; unlikely to encode a functional protein, based on available experimental and comparative sequence data; partially overlaps the verified gene YOR136W; null mutant displays increased levels of spontaneous Rad52 foci: microarray RNA expression level
- YOR139C: microarray RNA expression level
- YOR142W-B, gag-pol fusion protein: microarray RNA expression level
- SMP3 (YOR149C), glycosylphosphatidylinositol-alpha 1,2 mannosyltransferase: microarray RNA expression level
- MPC54 (YOR177C), Mpc54p: microarray RNA expression level
- RPS30B (YOR182C), 40S ribosomal protein eS30 RPS30B: microarray RNA expression level
- FYV12 (YOR183W), Fyv12p: microarray RNA expression level
- SPR1 (YOR190W), glucan 1,3-beta-glucosidase: microarray RNA expression level
- ULS1 (YOR191W), translocase ULS1: microarray RNA expression level
- THI72 (YOR192C), thiamine transporter: microarray RNA expression level
- YOR192C-A, gag protein: microarray RNA expression level
- YOR192C-B, gag-pol fusion protein: microarray RNA expression level
- PEX27 (YOR193W), Pex27p: microarray RNA expression level
- YOR199W: microarray RNA expression level
- SPR2 (YOR214C), Spr2p: microarray RNA expression level
- RUD3 (YOR216C), Rud3p: microarray RNA expression level
- RCN2 (YOR220W), Rcn2p: microarray RNA expression level
- RPB8 (YOR224C), DNA-directed RNA polymerase core subunit RPB8: microarray RNA expression level
- RPL33B (YOR234C), 60S ribosomal protein eL33 RPL33B: microarray RNA expression level
- IRC13 (YOR235W), Irc13p: microarray RNA expression level
- SRL1 (YOR247W), Srl1p: microarray RNA expression level
- YOR248W: microarray RNA expression level
- OSW1 (YOR255W), Osw1p: microarray RNA expression level
- TRE2 (YOR256C), putative zinc metalloprotease: microarray RNA expression level
- YOR263C: microarray RNA expression level
- CAF20 (YOR276W), Caf20p: microarray RNA expression level
- YOR277C: microarray RNA expression level
- YOR292C, uncharacterized protein: microarray RNA expression level
- RPS10A (YOR293W), 40S ribosomal protein eS10 RPS10A: microarray RNA expression level
- MBF1 (YOR298C-A), multiprotein-bridging factor 1: microarray RNA expression level
- RAX1 (YOR301W), Rax1p: microarray RNA expression level
- YOR309C: microarray RNA expression level
- NOP58 (YOR310C), RNA-processing protein NOP58: microarray RNA expression level
- RPL20B (YOR312C), 60S ribosomal protein eL20 RPL20B: microarray RNA expression level
- SPS4 (YOR313C), Sps4p: microarray RNA expression level
- YOR314W, uncharacterized protein: microarray RNA expression level
- SFG1 (YOR315W), Sfg1p: microarray RNA expression level
- PMT3 (YOR321W), dolichyl-phosphate-mannose-protein mannosyltransferase PMT3: microarray RNA expression level
- PRO2 (YOR323C), glutamate-5-semialdehyde dehydrogenase: microarray RNA expression level
- PDR10 (YOR328W), ATP-binding cassette multidrug transporter PDR10: microarray RNA expression level
- YOR333C: microarray RNA expression level
- KRE5 (YOR336W), Kre5p: microarray RNA expression level
- TEA1 (YOR337W), Tea1p: microarray RNA expression level
- YOR338W, uncharacterized protein: microarray RNA expression level
- UBC11 (YOR339C), putative E2 ubiquitin-protein ligase UBC11: microarray RNA expression level
- YOR342C, uncharacterized protein: microarray RNA expression level
- YOR343C, uncharacterized protein: microarray RNA expression level
- TYE7 (YOR344C), Tye7p: microarray RNA expression level
- CIN1 (YOR349W), Cin1p: microarray RNA expression level
- MNE1 (YOR350C), Mne1p: microarray RNA expression level
- GDS1 (YOR355W), Gds1p: microarray RNA expression level
- RPS12 (YOR369C), 40S ribosomal protein eS12 RPS12: microarray RNA expression level
- ALD4 (YOR374W), aldehyde dehydrogenase (NADP(+)) ALD4: microarray RNA expression level
- ATF1 (YOR377W), alcohol O-acetyltransferase: microarray RNA expression level
- AMF1 (YOR378W), Amf1p: microarray RNA expression level
- RDR1 (YOR380W), Rdr1p: microarray RNA expression level
- FRE3 (YOR381W), ferric-chelate reductase: microarray RNA expression level
- FIT2 (YOR382W), Fit2p: microarray RNA expression level
- FIT3 (YOR383C), Fit3p: microarray RNA expression level
- YOR385W, uncharacterized protein: microarray RNA expression level
- FDH1 (YOR388C), formate dehydrogenase (NAD+): microarray RNA expression level
- YOR389W, uncharacterized protein: microarray RNA expression level
- PAU21 (YOR394W), seripauperin PAU21: microarray RNA expression level
- IRC15 (YPL017C), Irc15p: microarray RNA expression level
- VTC3 (YPL019C), vacuolar transporter chaperone: microarray RNA expression level
- SMA1 (YPL027W), Sma1p: microarray RNA expression level
- PMA2 (YPL036W), H(+)-exporting P2-type ATPase PMA2: microarray RNA expression level
- EGD1 (YPL037C), Egd1p: microarray RNA expression level
- RPL21B (YPL079W), 60S ribosomal protein eL21 RPL21B: microarray RNA expression level
- RPS9A (YPL081W), 40S ribosomal protein uS4 RPS9A: microarray RNA expression level
- SEC16 (YPL085W), COPII coat assembly protein SEC16: microarray RNA expression level
- RPS6A (YPL090C), 40S ribosomal protein eS6 RPS6A: microarray RNA expression level
- YPL113C, glyoxylate reductase: microarray RNA expression level
- MEI5 (YPL121C), Mei5p: microarray RNA expression level
- RNY1 (YPL123C), ribonuclease T2: microarray RNA expression level
- SPC29 (YPL124W), Spc29p: microarray RNA expression level
- RPL5 (YPL131W), 60S ribosomal protein uL18 RPL5: microarray RNA expression level
- YPL136W: microarray RNA expression level
- RPL33A (YPL143W), 60S ribosomal protein eL33 RPL33A: microarray RNA expression level
- PEP4 (YPL154C), proteinase A: microarray RNA expression level
- SVS1 (YPL163C), Svs1p: microarray RNA expression level
- MLH3 (YPL164C), mismatch repair protein MLH3: microarray RNA expression level
- OYE3 (YPL171C), NADPH dehydrogenase: microarray RNA expression level
- YPL185W: microarray RNA expression level
- DDC1 (YPL194W), Ddc1p: microarray RNA expression level
- YPL197C: microarray RNA expression level
- RPL7B (YPL198W), 60S ribosomal protein uL30 RPL7B: microarray RNA expression level
- CSM4 (YPL200W), Csm4p: microarray RNA expression level
- AFT2 (YPL202C), Aft2p: microarray RNA expression level
- YPL205C: microarray RNA expression level
- SAR1 (YPL218W), Arf family GTPase SAR1: microarray RNA expression level
- RPL1A (YPL220W), 60S ribosomal protein uL1 RPL1A: microarray RNA expression level
- GRE1 (YPL223C), Gre1p: microarray RNA expression level
- SUI3 (YPL237W), translation initiation factor eIF2 subunit beta: microarray RNA expression level
- YPL238C: microarray RNA expression level
- RPL36B (YPL249C-A), 60S ribosomal protein eL36 RPL36B: microarray RNA expression level
- YPL257W, uncharacterized protein: microarray RNA expression level
- YPL257W-A, gag protein: microarray RNA expression level
- YPL257W-B, gag-pol fusion protein: microarray RNA expression level
- APM1 (YPL259C), Apm1p: microarray RNA expression level
- YPL276W, pseudo: microarray RNA expression level
- YPL277C, uncharacterized protein: microarray RNA expression level
- HSP32 (YPL280W), glutathione-independent methylglyoxalase family protein: microarray RNA expression level
- CIT3 (YPR001W), citrate (Si)-synthase CIT3: microarray RNA expression level
- PDH1 (YPR002W), putative 2-methylcitrate dehydratase: microarray RNA expression level
- ICL2 (YPR006C), methylisocitrate lyase ICL2: microarray RNA expression level
- REC8 (YPR007C), Rec8p: microarray RNA expression level
- YPR015C, uncharacterized protein: microarray RNA expression level
- SDD4 (YPR022C), Sdd4p: microarray RNA expression level
- TIF5 (YPR041W), translation initiation factor eIF5: microarray RNA expression level
- RPL43A (YPR043W), 60S ribosomal protein eL43 RPL43A: microarray RNA expression level
- OPI11 (YPR044C), Dubious open reading frame; unlikely to encode a functional protein, based on available experimental and comparative sequence data; largely overlaps verified gene RPL43A/YPR043W; deletion confers sensitivity to GSAO: microarray RNA expression level
- NHP6A (YPR052C), high-mobility group nucleosome-binding protein: microarray RNA expression level
- YPR053C, uncharacterized protein: microarray RNA expression level
- SPE3 (YPR069C), spermidine synthase: microarray RNA expression level
- YPR071W, uncharacterized protein: microarray RNA expression level
- YPR076W: microarray RNA expression level
- YPR092W: microarray RNA expression level
- ASR1 (YPR093C), ubiquitin-protein ligase ASR1: microarray RNA expression level
- YPR096C, uncharacterized protein: microarray RNA expression level
- YPR099C, uncharacterized protein: microarray RNA expression level
- YPR127W, pyridoxine 4-dehydrogenase: microarray RNA expression level
- YPR137C-B, gag-pol fusion protein: microarray RNA expression level
- TPO3 (YPR156C), spermine transporter: microarray RNA expression level
- YPR158C-D, gag-pol fusion protein: microarray RNA expression level
- YPR158W-A, gag protein: microarray RNA expression level
- YPR158W-B, gag-pol fusion protein: microarray RNA expression level
- GDB1 (YPR184W), bifunctional 4-alpha-glucanotransferase/amylo-alpha-1,6-glucosidase: microarray RNA expression level
- HPA2 (YPR193C), histone acetyltransferase: microarray RNA expression level
- YPR196W, putative maltose-responsive transcription factor: microarray RNA expression level
- ARR2 (YPR200C), Arr2p: microarray RNA expression level
